Canonical, non-canonical, and caspase-3-dependent pyroptotic cell death pathway
Natural Products as Inducers of Non-Canonical Cell Death: A Weapon against Cancer. Giulia Greco, et al. Cancers (Basel). 2021 Jan;13(2):304. PMC7830727, Figure 3

Schematic representation of canonical, non-canonical, and caspase-3-dependent pyroptotic cell death pathway. AIM2: Absent in melanoma 2; ASC: Apoptosis-associated speck-like protein containing a CARD (caspase activation and recruitment domain); DAMPs: Damage-associated molecular patterns; GSDMD: Gasdermin D; GSDMD-NT: N-terminal fragment of GSDMD; GSDME: Gasdermin E; GSDME-NT: N-terminal fragment of GSDME; HAMPs: Homeostasis-altering molecular processes; IL-1β: Interleukin-1 beta; IL-18: Interleukin-18; LPS: Lypopolisaccaride; NLRC4: NLR (nucleotide-binding oligomerization domain (NOD)-like receptor) family CARD domain-containing protein 4; NLRP3: NLR family pyrin domain-containing 3; NLRP1: NLR family pyrin domain-containing 1; PAMPs: Pathogen-associated molecular patterns.

Possible Homo sapiens genes, matched automatically to the figure's text: NLRP1, NLRP3, NLRC4, AIM2, GSDMD, GSDME, IL1B
